iEC1349_Crooks: Reactions with no subsystem
Organism: Escherichia coli ATCC 8739
80 reactions and 43 genes.

1. DsbG:glutathione thiotransferase (DSBGGT)
   Periplasmic disulfide isomerase/thiol-disulphide oxidase (oxidized) + 2 Reduced glutathione -> Periplasmic disulfide isomerase/thiol-disulphide oxidase (reduced) + Oxidized glutathione  (periplasm)
   Genes: ECOLC_RS16360
   MetaNetX MNXR97795

2. DsbD reductase (DSBDR)
   Fused thiol:disulfide interchange protein (oxidized) + Reduced thioredoxin -> Fused thiol:disulfide interchange protein (reduced) + Oxidized thioredoxin  (cytosol)
   Genes: (dipZ and ECOLC_RS05880) or (dipZ and ECOLC_RS22790)
   MetaNetX MNXR97794

3. DsbC:glutathione thiotransferase (DSBCGT)
   Protein disulfide isomerase II (oxidized) + 2 Reduced glutathione -> Protein disulfide isomerase II (reduced) + Oxidized glutathione  (periplasm)
   Genes: ECOLC_RS04340
   MetaNetX MNXR97793

4. Glutaredoxin reductase (GRXR), EC 1.8.4.2
   Glutaredoxin (oxidized) + 2 Reduced glutathione -> Glutaredoxin (reduced) + Oxidized glutathione  (cytosol)
   Genes: ECOLC_RS13600 or ECOLC_RS00520 or ECOLC_RS10620 or ECOLC_RS14755
   MetaNetX MNXR100431

5. Phosphonate hydrogenase (periplasm) (PPTHpp)
   H2O + Phosphonate -> Hydrogen + Phosphate  (periplasm)
   Genes: ECOLC_RS17455
   Rhea 29453, 29454; MetaNetX MNXR103149

6. dihydrophenylacetyl CoA Hydratase (2DHPACCOAH)
   1,2-Dihydroxy-1,2-dihydrophenylacetyl-CoA -> 2 Hydroxyphenylacetyl CoA + H2O  (cytosol)

7. dihydrophenylacetyl CoA Hydratase (3DHPACCOAH)
   2 3 Dihydroxy 2 3 dihydrophenylacetyl CoA -> 3 Hydroxyphenylacetyl CoA + H2O  (cytosol)

8. glucosyltransferase II  LPS R1 core synthesis (GLCR1TRA2)
   R1 glucosyl glucosyl inner core oligosaccharide lipid A + UDPglucose -> R1 glucosyl glucosyl glucosyl inner core oligosaccharide lipid A + H+ + UDP  (cytosol)

9. glucosyltransferase II  LPS R1 core synthesis (GLCR1TRB2)
   R1 glucosyl glucosyl inner core oligosaccharide lipid A with laurate + UDPglucose -> R1 glucosyl glucosyl glucosyl inner core oligosaccharide lipid A with laurate + H+ + UDP  (cytosol)

10. mannosyltransferase I  LPS O6 antigen biosynthesis (O6MANT1)
   GDP-D-mannose + Undecaprenyl diphospho N-acetyl-glucosamine -> GDP + Mannosyl N acetylglucosamyl undecaprenyl diphosphate  (cytosol)

11. mannosyltransferase II  LPS O6 antigen biosynthesis (O6MANT2)
   GDP-D-mannose + Mannosyl N acetylglucosamyl undecaprenyl diphosphate -> GDP + Mannosyl mannosyl N acetylglucosamyl undecaprenyl diphosphate  (cytosol)

12. galactosyltransferase I  LPS O6 antigen biosynthesis (O6GALT1)
   Mannosyl mannosyl N acetylglucosamyl undecaprenyl diphosphate + UDP-N-acetyl-D-galactosamine -> N acetylgalactosamyl mannosyl mannosyl N acetylglucosamyl undecaprenyl diphosphate + UDP  (cytosol)

13. glucosyltransferase I  LPS O16 antigen biosynthesis (O6GLCT1)
   N acetylgalactosamyl mannosyl mannosyl N acetylglucosamyl undecaprenyl diphosphate + UDPglucose -> O6 antigen undecaprenyl diphosphate + UDP  (cytosol)

14. core oligosaccharide lipid IVa hexadecanoate transferase  n C16 0   extracellular membrane (LIPAHT3ex)
   H+ + Hexadecanoate (n-C16:0) + 2,3,2'3'-Tetrakis(beta-hydroxymyristoyl)-D-glucosaminyl-1,6-beta-D-glucosamine 1,4'-bisphosphate -> H2O + Lipid IVa with palmitoyl  (extracellular space)

15. aldehyde dehydrogenase  4 hydroxyphenylacetaldehyde  NAD (4HALDD_1)
   4-Hydroxyphenylacetaldehyde + H2O + NAD+ -> 4 Hydroxyphenylacetic acid + 2 H+ + NADH  (cytosol)
   Genes: ECOLC_RS12155

16. Lipid IVa periplasm transport via vector periplasm to extracellular (LIPIDAt1ex)
   Periplasmic lipid A binding protein + 2,3,2'3'-Tetrakis(beta-hydroxymyristoyl)-D-glucosaminyl-1,6-beta-D-glucosamine 1,4'-bisphosphate -> 2 3 2'3' Tetrakis beta hydroxymyristoyl D glucosaminyl 1 6 beta D glucosamine 1 4' bisphosphate  (periplasm)
   Genes: (ECOLC_RS02655 and ECOLC_RS20180 and ECOLC_RS20175) or (ECOLC_RS02655 and ECOLC_RS20180 and ECOLC_RS20175 and ECOLC_RS02665)

17. Endotoxin Synthesis  phosphotransferase  n C14 1 (EDTXSF141)
   KDO 2 lipid A + 1,2-ditetradec-7-enoyl-sn-glycerol 3-phosphate -> 1,2-Diacyl-sn-glycerol (ditetradec-7-enoyl, n-C14:1) + KDO 2 lipid A with 1 diphosphate  (periplasm)
   Genes: ECOLC_RS07890

18. Endotoxin Synthesis  lipid A Structures (EDTXS_core)
   0.6267 KDO 2 lipid A + 0.05 KDO 2 lipid A with laurate + 0.3133 KDO 2 lipid A with 1 diphosphate -> KDO(2)-lipid (A)  (periplasm)

19. Lipid A periplasm transport via vector periplasm to extracellular (LIPAt1ex)
   Periplasmic lipid A binding protein + KDO(2)-lipid (A) -> KDO 2 lipid A  (periplasm)
   Genes: (ECOLC_RS02655 and ECOLC_RS20180 and ECOLC_RS20175) or (ECOLC_RS02655 and ECOLC_RS20180 and ECOLC_RS20175 and ECOLC_RS02665)

20. Endotoxin Synthesis  phosphotransferase  n C16 0 (EDTXSF160)
   KDO 2 lipid A + 1,2-dihexadecanoyl-sn-glycerol 3-phosphate -> 1,2-Diacyl-sn-glycerol (dihexadecanoyl, n-C16:0) + KDO 2 lipid A with 1 diphosphate  (periplasm)
   Genes: ECOLC_RS07890

21. Endotoxin Synthesis  phosphotransferase  n C12 0 (EDTXSCOF120)
   Core oligosaccharide lipid A + 1,2-didodecanoyl-sn-glycerol 3-phosphate -> 1,2-Diacyl-sn-glycerol (didodecanoyl, n-C12:0) + Core oligosaccharide lipid A with 1' diphosphate  (periplasm)
   Genes: ECOLC_RS07890

22. Endotoxin Synthesis  lipid A Structures (EDTXSCOF)
   0.05 Core oligosaccharide lipid A with laurate + 0.3133 Core oligosaccharide lipid A with 1' diphosphate + 0.6267 Core oligosaccharide lipid A ->  (periplasm)

23. Endotoxin Synthesis  phosphotransferase  n C14 0 (EDTXSCOF140)
   Core oligosaccharide lipid A + 1,2-ditetradecanoyl-sn-glycerol 3-phosphate -> 1,2-Diacyl-sn-glycerol (ditetradecanoyl, n-C14:0) + Core oligosaccharide lipid A with 1' diphosphate  (periplasm)
   Genes: ECOLC_RS07890

24. Endotoxin Synthesis  phosphotransferase  n C14 1 (EDTXSCOF141)
   Core oligosaccharide lipid A + 1,2-ditetradec-7-enoyl-sn-glycerol 3-phosphate -> 1,2-Diacyl-sn-glycerol (ditetradec-7-enoyl, n-C14:1) + Core oligosaccharide lipid A with 1' diphosphate  (periplasm)
   Genes: ECOLC_RS07890

25. Endotoxin Synthesis  phosphotransferase  n C12 0 (EDTXSF120)
   KDO 2 lipid A + 1,2-didodecanoyl-sn-glycerol 3-phosphate -> 1,2-Diacyl-sn-glycerol (didodecanoyl, n-C12:0) + KDO 2 lipid A with 1 diphosphate  (periplasm)
   Genes: ECOLC_RS07890

26. Endotoxin Synthesis  phosphotransferase  n C14 0 (EDTXSF140)
   KDO 2 lipid A + 1,2-ditetradecanoyl-sn-glycerol 3-phosphate -> 1,2-Diacyl-sn-glycerol (ditetradecanoyl, n-C14:0) + KDO 2 lipid A with 1 diphosphate  (periplasm)
   Genes: ECOLC_RS07890

27. Endotoxin Synthesis  phosphotransferase  n C16 1 (EDTXSF161)
   KDO 2 lipid A + 1,2-dihexadec-9-enoyl-sn-glycerol 3-phosphate -> 1,2-Diacyl-sn-glycerol (dihexadec-9-enoyl, n-C16:1) + KDO 2 lipid A with 1 diphosphate  (periplasm)
   Genes: ECOLC_RS07890

28. Endotoxin Synthesis  phosphotransferase  n C18 0 (EDTXSF180)
   KDO 2 lipid A + 1,2-dioctadecanoyl-sn-glycerol 3-phosphate -> 1,2-Diacyl-sn-glycerol (dioctadecanoyl, n-C18:0) + KDO 2 lipid A with 1 diphosphate  (periplasm)
   Genes: ECOLC_RS07890

29. Endotoxin Synthesis  phosphotransferase  n C18 1 (EDTXSF181)
   KDO 2 lipid A + 1,2-dioctadec-11-enoyl-sn-glycerol 3-phosphate -> 1,2-Diacyl-sn-glycerol (dioctadec-11-enoyl, n-C18:1) + KDO 2 lipid A with 1 diphosphate  (periplasm)
   Genes: ECOLC_RS07890

30. Endotoxin Synthesis  phosphotransferase  n C16 0 (EDTXSCOF160)
   Core oligosaccharide lipid A + 1,2-dihexadecanoyl-sn-glycerol 3-phosphate -> 1,2-Diacyl-sn-glycerol (dihexadecanoyl, n-C16:0) + Core oligosaccharide lipid A with 1' diphosphate  (periplasm)
   Genes: ECOLC_RS07890

31. Endotoxin Synthesis  phosphotransferase  n C16 1 (EDTXSCOF161)
   Core oligosaccharide lipid A + 1,2-dihexadec-9-enoyl-sn-glycerol 3-phosphate -> 1,2-Diacyl-sn-glycerol (dihexadec-9-enoyl, n-C16:1) + Core oligosaccharide lipid A with 1' diphosphate  (periplasm)
   Genes: ECOLC_RS07890

32. Endotoxin Synthesis  phosphotransferase  n C18 0 (EDTXSCOF180)
   Core oligosaccharide lipid A + 1,2-dioctadecanoyl-sn-glycerol 3-phosphate -> 1,2-Diacyl-sn-glycerol (dioctadecanoyl, n-C18:0) + Core oligosaccharide lipid A with 1' diphosphate  (periplasm)
   Genes: ECOLC_RS07890

33. Endotoxin Synthesis  phosphotransferase  n C18 1 (EDTXSCOF181)
   Core oligosaccharide lipid A + 1,2-dioctadec-11-enoyl-sn-glycerol 3-phosphate -> 1,2-Diacyl-sn-glycerol (dioctadec-11-enoyl, n-C18:1) + Core oligosaccharide lipid A with 1' diphosphate  (periplasm)
   Genes: ECOLC_RS07890

34. glucosyltransferase I LPS core synthesis (GLCTRB1)
   R1 inner core oligosaccharide lipid A E coli with laurate + UDPglucose -> R1 glucosyl inner core oligosaccharide lipid A with laurate + H+ + UDP  (cytosol)
   Genes: ECOLC_RS00430

35. glucosyltransferase I LPS core synthesis (GLCTRA1)
   R1 inner core oligosaccharide lipid A E coli + UDPglucose -> R1 glucosyl inner core oligosaccharide lipid A + H+ + UDP  (cytosol)
   Genes: ECOLC_RS00430

36. O6 antigen polymerase  periplasm (O6AP1pp)
   2 O6 antigen undecaprenyl diphosphate -> H+ + O6 antigen x2 undecaprenyl diphosphate + Undecaprenyl diphosphate  (periplasm)
   Genes: ECOLC_RS08635

37. O6 antigen polymerase  periplasm (O6AP2pp)
   O6 antigen x2 undecaprenyl diphosphate + O6 antigen undecaprenyl diphosphate -> H+ + O6 antigen x3 undecaprenyl diphosphate + Undecaprenyl diphosphate  (periplasm)
   Genes: ECOLC_RS08635

38. O6 antigen polymerase  periplasm (O6AP3pp)
   O6 antigen x3 undecaprenyl diphosphate + O6 antigen undecaprenyl diphosphate -> H+ + O6 antigen x4 undecaprenyl diphosphate + Undecaprenyl diphosphate  (periplasm)
   Genes: ECOLC_RS08635

39. O6 anitgen  x4  ligase  periplasm (O6A4Lpp)
   Core oligosaccharide lipid A + O6 antigen x4 undecaprenyl diphosphate -> H+ + O6 antigen x4 core oligosaccharide lipid A + Undecaprenyl diphosphate  (periplasm)

40. O6 antigen  x4  core oligosaccharide lipid A transport  periplasm to extracellular (O6A4COLIPAt1ex)
   Periplasmic lipid A binding protein + O6 antigen x4 core oligosaccharide lipid A -> O6 antigen x4 core oligosaccharide lipid A  (periplasm)
   Genes: (ECOLC_RS02655 and ECOLC_RS20180 and ECOLC_RS20175) or (ECOLC_RS02655 and ECOLC_RS20180 and ECOLC_RS20175 and ECOLC_RS02665)

41. Endotoxin Synthesis  phosphorylase (EDTXSCOF1)
   Core oligosaccharide lipid A + Undecaprenyl diphosphate -> Core oligosaccharide lipid A with 1' diphosphate + Undecaprenyl phosphate  (periplasm)
   Genes: ECOLC_RS07890

42. Endotoxin Synthesis  phosphorylase (EDTXSF1)
   KDO 2 lipid A + Undecaprenyl diphosphate -> KDO 2 lipid A with 1 diphosphate + Undecaprenyl phosphate  (periplasm)
   Genes: ECOLC_RS07890

43. Endotoxin Synthesis myristoyl transferase (EDTXSA1)
   KDO(2)-lipid IV(A) with laurate + Myristoyl-ACP (n-C14:0ACP) -> Acyl carrier protein + KDO 2 lipid A  (cytosol)
   Genes: ECOLC_RS09535

44. heptosyltransferase I LPS core synthesis (HEPTA1)
   ADP-L-glycero-D-manno-heptose + KDO 2 lipid A -> ADP + H+ + Heptosyl kdo2 lipidA  (cytosol)
   Genes: ECOLC_RS00470

45. heptosyltransferase II LPS core synthesis (HEPTA2)
   ADP-L-glycero-D-manno-heptose + Heptosyl kdo2 lipidA -> ADP + H+ + Heptosyl heptosyl kdo2 lipidA  (cytosol)
   Genes: ECOLC_RS00475

46. LPS heptose kinase I LPS core synthesis (HEPKA1)
   ATP + Heptosyl heptosyl kdo2 lipidA -> ADP + H+ + Phospho heptosyl heptosyl kdo2 lipidA  (cytosol)
   Genes: ECOLC_RS00435

47. heptosyltransferase III  LPS core synthesis (HEPTA3)
   ADP-L-glycero-D-manno-heptose + Phospho heptosyl heptosyl kdo2 lipidA -> ADP + H+ + Heptosyl-phospho-heptosyl-heptosyl-kdo2-lipidA  (cytosol)
   Genes: ECOLC_RS00425

48. Endotoxin Synthesis  lauroyl transferase (EDTXSB1)
   Dodecanoyl-ACP (n-C12:0ACP) + KDO(2)-lipid IV(A) with laurate -> Acyl carrier protein + KDO 2 lipid A with laurate  (cytosol)
   Genes: ECOLC_RS09535

49. heptosyltransferase I LPS core synthesis (HEPTB1)
   ADP-L-glycero-D-manno-heptose + KDO 2 lipid A with laurate -> ADP + H+ + Heptosyl kdo2 lipidA with laurate  (cytosol)
   Genes: ECOLC_RS00470

50. heptosyltransferase II LPS core synthesis (HEPTB2)
   ADP-L-glycero-D-manno-heptose + Heptosyl kdo2 lipidA with laurate -> ADP + H+ + Heptosyl heptosyl kdo2 lipidA with laurate  (cytosol)
   Genes: ECOLC_RS00475

51. LPS heptose kinase I LPS core synthesis (HEPKB1)
   ATP + Heptosyl heptosyl kdo2 lipidA with laurate -> ADP + H+ + Phospho heptosyl heptosyl kdo2 lipidA with laurate  (cytosol)
   Genes: ECOLC_RS00435

52. heptosyltransferase III  LPS core synthesis (HEPTB3)
   ADP-L-glycero-D-manno-heptose + Phospho heptosyl heptosyl kdo2 lipidA with laurate -> ADP + H+ + Heptosyl phospho heptosyl heptosyl kdo2 lipidA with laurate  (cytosol)
   Genes: ECOLC_RS00425

53. phosphoethanolamine transferase  c C16 1 (PETNLA161pp)
   2,3,2'3'-Tetrakis(beta-hydroxymyristoyl)-D-glucosaminyl-1,6-beta-D-glucosamine 1,4'-bisphosphate + Phosphatidylethanolamine (dihexadec-9enoyl, n-C16:1) -> 1,2-Diacyl-sn-glycerol (dihexadec-9-enoyl, n-C16:1) + 1' Phosphoethanolamin lipidIVa  (periplasm)
   Genes: ECOLC_RS00880

54. Lipa core abundances (LIPAcore)
   0.375 1' Phosphoethanolamin lipidIVa + 0.625 2,3,2'3'-Tetrakis(beta-hydroxymyristoyl)-D-glucosaminyl-1,6-beta-D-glucosamine 1,4'-bisphosphate -> 2 3 2'3' Tetrakis beta hydroxymyristoyl D glucosaminyl 1 6 beta D glucosamine 1 4' bisphosphate  (periplasm)

55. Lipid IVa core periplasm transport via vector periplasm to extracellular (LIPIDACOt1ex)
   Periplasmic lipid A binding protein + 2 3 2'3' Tetrakis beta hydroxymyristoyl D glucosaminyl 1 6 beta D glucosamine 1 4' bisphosphate -> 2 3 2'3' Tetrakis beta hydroxymyristoyl D glucosaminyl 1 6 beta D glucosamine 1 4' bisphosphate  (periplasm)
   Genes: (ECOLC_RS02655 and ECOLC_RS20180 and ECOLC_RS20175) or (ECOLC_RS02655 and ECOLC_RS20180 and ECOLC_RS20175 and ECOLC_RS02665)

56. phosphoethanolamine transferase  c C16 1 (PETNENLA161pp)
   1' Phosphoethanolamin lipidIVa + Phosphatidylethanolamine (dihexadec-9enoyl, n-C16:1) -> 1,2-Diacyl-sn-glycerol (dihexadec-9-enoyl, n-C16:1) + 1' 4' bisphosphoethanolamin lipidIVa  (periplasm)
   Genes: ECOLC_RS00880

57. diphosphoethanolamine lipid IVa transport via vector periplasm to extracellular (14DENLIPIDAt1ex)
   1' 4' bisphosphoethanolamin lipidIVa + Periplasmic lipid A binding protein -> 1' 4' bisphosphoethanolamin lipidIVa  (periplasm)
   Genes: (ECOLC_RS02655 and ECOLC_RS20180 and ECOLC_RS20175) or (ECOLC_RS02655 and ECOLC_RS20180 and ECOLC_RS20175 and ECOLC_RS02665)

58. phosphoethanolamine transferase  c C18 1 (PETNENLA181pp)
   1' Phosphoethanolamin lipidIVa + Phosphatidylethanolamine (dioctadec-11-enoyl, n-C18:1) -> 1,2-Diacyl-sn-glycerol (dioctadec-11-enoyl, n-C18:1) + 1' 4' bisphosphoethanolamin lipidIVa  (periplasm)
   Genes: ECOLC_RS00880

59. phosphoethanolamine transferase  c C18 1 (PETNLA181pp)
   2,3,2'3'-Tetrakis(beta-hydroxymyristoyl)-D-glucosaminyl-1,6-beta-D-glucosamine 1,4'-bisphosphate + Phosphatidylethanolamine (dioctadec-11-enoyl, n-C18:1) -> 1,2-Diacyl-sn-glycerol (dioctadec-11-enoyl, n-C18:1) + 1' Phosphoethanolamin lipidIVa  (periplasm)
   Genes: ECOLC_RS00880

60. HHED aldolase (HHEDA)
   2 4 dihydroxy hept 2 ene 1 7 dioic acid -> Pyruvate + Succinic semialdehyde  (cytosol)
   Genes: ECOLC_RS07525

61. Phenylacetyl CoA thioesterase (4PHACTE_1)
   H2O + 4 Hydroxyphenylacetyl CoA -> 4 Hydroxyphenylacetic acid + CoA  (cytosol)
   Genes: ECOLC_RS12100

62. phosphoethanolamine Lipid A periplasm transport via vector periplasm to extracellular (ENLIPAt1ex)
   Periplasmic lipid A binding protein + Phosphoethanolamine KDO(2)-lipid (A) -> Phosphoethanolamine KDO 2 lipid A  (periplasm)
   Genes: (ECOLC_RS02655 and ECOLC_RS20180 and ECOLC_RS20175) or (ECOLC_RS02655 and ECOLC_RS20180 and ECOLC_RS20175 and ECOLC_RS02665)

63. core oligosaccharide lipid A transport via vector  periplasm to extracellular (COLIPAt1ex)
   Periplasmic lipid A binding protein + Core oligosaccharide lipid A -> Core oligosaccharide lipid A with abundances  (periplasm)
   Genes: (ECOLC_RS02655 and ECOLC_RS20180 and ECOLC_RS20175) or (ECOLC_RS02655 and ECOLC_RS20180 and ECOLC_RS20175 and ECOLC_RS02665)

64. enterobacterial common antigen  x4  core oligosaccharide lipid A transport  periplasm to extracellular (ECA4COLIPAt1ex)
   Periplasmic lipid A binding protein + (enterobacterial common antigen)x4 core oligosaccharide lipid A -> enterobacterial common antigen x4 core oligosaccharide lipid A  (periplasm)
   Genes: (ECOLC_RS02655 and ECOLC_RS20180 and ECOLC_RS20175) or (ECOLC_RS02655 and ECOLC_RS20180 and ECOLC_RS20175 and ECOLC_RS02665)

65. arabinose modified core oligosaccharide lipid A transport via vector  periplasm to extracellular (ACOLIPAt1ex)
   Periplasmic lipid A binding protein + 4-Amino-4-deoxy-L-arabinose modified core oligosaccharide lipid A -> 4 Amino 4 deoxy L arabinose modified core oligosaccharide lipid A  (periplasm)
   Genes: (ECOLC_RS02655 and ECOLC_RS20180 and ECOLC_RS20175) or (ECOLC_RS02655 and ECOLC_RS20180 and ECOLC_RS20175 and ECOLC_RS02665)

66. ARGININE-2-MONOOXYGENASE-RXN (ARGMO)
   L-Arginine + O2 -> 4 Guanidinobutanamide + CO2 + H2O  (cytosol)
   Genes: ECOLC_RS04125

67. cold Lipid A periplasm transport via vector periplasm to extracellular (CLIPAt1ex)
   Periplasmic lipid A binding protein + Cold adapted KDO(2)-lipid (A) -> Cold adapted KDO 2 lipid A  (periplasm)
   Genes: (ECOLC_RS02655 and ECOLC_RS20180 and ECOLC_RS20175) or (ECOLC_RS02655 and ECOLC_RS20180 and ECOLC_RS20175 and ECOLC_RS02665)

68. RXN-10711 (INDMT)
   H2O + Methyl indole-3-acetate -> H+ + Indole 3 acetate + Methanol  (cytosol)
   Genes: ECOLC_RS01605 or ECOLC_RS07995 or ECOLC_RS17570

69. RXNQT-4366 (MSALEST)
   H+ + Methanol + Salicylate <-> H2O + Methyl salicylate  (cytosol)
   Genes: ECOLC_RS01605 or ECOLC_RS07995 or ECOLC_RS17570

70. RXN-9739 (DMSOR3)
   Dimethyl sulfide + H2O + NAD+ -> Dimethyl sulfoxide + H+ + NADH  (cytosol)
   Genes: ECOLC_RS10960 or ECOLC_RS14505 Closed in the default model.

71. ISOCITRATE-DEHYDROGENASE-NAD+-RXN (ICHDx)
   D-threo-isocitrate(3-) + NAD+ -> 2-Oxoglutarate + CO2 + NADH  (cytosol)
   Genes: ECOLC_RS13245

72. RXN-7751 (BMAAT)
   2-Oxoglutarate + Threo-3-methyl-L-aspartate(1-) -> 2-methyl-3-oxosuccinate(2-) + L-Glutamate  (cytosol)
   Genes: ECOLC_RS04225

73. RXN-7746 (MOADC)
   2-methyl-3-oxosuccinate(2-) + H+ -> 2-Oxobutanoate + CO2  (cytosol)
   Genes: ECOLC_RS04225

74. METHYLASPARTATE-MUTASE-RXN (MASMU)
   L-Glutamate -> Threo-3-methyl-L-aspartate(1-)  (cytosol)
   Genes: ECOLC_RS04225

75. RXN-13456 (ASNO)
   L-Glutamate + N-acetylglutaminylglutamine amide -> L-Glutamine + N-acetylglutaminylglutamine  (cytosol)
   Genes: ECOLC_RS12670 or ECOLC_RS18235

76. 4.1.1.77-RXN (4OD_1)
   2-Hydroxymuconate + H+ -> CO2 + 2-Oxopent-4-enoate  (cytosol)
   Genes: ECOLC_RS17595 or ECOLC_RS19920

77. CHLORAMPHENICOL-O-ACETYLTRANSFERASE-RXN (CPOAT)
   Chloramphenicol 3-acetate + CoA <-> Acetyl-CoA + Chloramphenicol  (cytosol)
   Genes: ECOLC_RS06140

78. RXN-9868 (DIEHLAC)
   H2O + Trans-dienelactone -> H+ + Maleylacetate  (cytosol)
   Genes: ECOLC_RS22535

79. CARBOXYMETHYLENEBUTENOLIDASE-RXN (CMLBL)
   4-carboxylatomethylenebut-2-en-4-olide + H2O -> H+ + Maleylacetate  (cytosol)
   Genes: ECOLC_RS22535

80. Flavodoxin reductase (NADPH) (FLDR), EC 1.19.1.1
   Flavodoxin (oxidized) - obsolete + H+ + NADPH -> Flavodoxin (reduced) - obsolete + NADP+  (cytosol)
   Genes: (ECOLC_RS15970 and ECOLC_RS22060) or (ECOLC_RS04330 and ECOLC_RS22060)
   KEGG R11485; MetaNetX MNXR99598

Genes: ECOLC_RS16360, dipZ, ECOLC_RS05880, ECOLC_RS22790, ECOLC_RS04340, ECOLC_RS13600, ECOLC_RS00520, ECOLC_RS10620, ECOLC_RS14755, ECOLC_RS17455, ECOLC_RS12155, ECOLC_RS02655, ECOLC_RS20180, ECOLC_RS20175, ECOLC_RS02665, ECOLC_RS07890, ECOLC_RS00430, ECOLC_RS00435, ECOLC_RS00470, ECOLC_RS00475, ECOLC_RS00425, ECOLC_RS08635, ECOLC_RS09535, ECOLC_RS00880, ECOLC_RS07525, ECOLC_RS12100, ECOLC_RS04125, ECOLC_RS01605, ECOLC_RS07995, ECOLC_RS17570, ECOLC_RS10960, ECOLC_RS14505, ECOLC_RS13245, ECOLC_RS04225, ECOLC_RS17595, ECOLC_RS19920, ECOLC_RS06140, ECOLC_RS22535, ECOLC_RS12670, ECOLC_RS18235, ECOLC_RS15970, ECOLC_RS22060, ECOLC_RS04330